Pathway figure: Summary of steroidogenic pathways in primary trophoblast cells isolated from human term placenta
Paper: Revisiting Steroidogenic Pathways in the Human Placenta and Primary Human Trophoblast Cells. Rona Karahoda, et al. Int J Mol Sci. 2021 Feb;22(4):1704. PMC7915605, F6
Possible Homo sapiens genes, matched automatically to the figure's text: CYP11B1, CYP21A2, HSD11B1, HSD11B2, CYP11A1, CYP17A1, HSD3B1, SRD5A1, CYP19A1, HSD17B3, HSD17B1

Caption: Summary of steroidogenic pathways in primary trophoblast cells isolated from human term placenta. The arrows are labeled with the metabolizing enzyme isoform tested in the study. Placental trophoblast cells express the enzymatic machinery necessary for the synthesis, metabolism, and secretion of several steroids. Nonetheless, the relative and absolute enzyme expression differs and is indicated by the blue color intensity (lighter color depicting lower expression). Identified steroid species synthesized de novo and released by trophoblast cells are highlighted in green. Metabolites whose concentrations were below the detection limits are highlighted in yellow, whereas steroids not measured in this study are depicted in italics. We also detected the gene expression of enzymes associated with the androgen backdoor pathway, but their functional activity in primary cells remains to be determined.
